MNXR100623: Mercury (Hg+2) ABC transporter (periplasm)

Reaction: Hg(2+) [side 1] + H(+) [side 2] + ADP [side 2] + phosphate [side 2] = Hg(2+) [side 2] + ATP [side 2] + H2O [side 2]
Mass and charge balanced. Transport between compartments.
Compounds:
- Hg(2+) (MNXM1562; chebi:16793), Hg, charge 2, SMILES [Hg+2]
- H(+) (MNXM1; mnx:PROTON), H, charge 1, SMILES [H+]
- ADP (MNXM40333; chebi:456216), C10H12N5O10P2, charge -3, SMILES NC1=NC=NC2=C1N=CN2[C@@H]1O[C@H](COP(=O)([O-])OP(=O)([O-])[O-])[C@@H](O)[C@H]1O
- phosphate (MNXM9; chebi:43474), HO4P, charge -2, SMILES [H]OP(=O)([O-])[O-]
- ATP (MNXM3; chebi:30616), C10H12N5O13P3, charge -4, SMILES NC1=NC=NC2=C1N=CN2[C@@H]1O[C@H](COP(=O)([O-])OP(=O)([O-])OP(=O)([O-])[O-])[C@@H](O)[C@H]1O
- H2O (WATER; mnx:WATER), H2O, charge 0, SMILES [H]O[H]

The same reaction in each source database:
- BiGG HG2abcpp (Mercury (Hg+2) ABC transporter (periplasm)): ADP C10H12N5O10P2 [cytosol] + H+ [cytosol] + Phosphate [cytosol] + Mercury  charged 2  Hg [periplasm] = ATP C10H12N5O13P3 [cytosol] + H2O H2O [cytosol] + Mercury  charged 2  Hg [cytosol]
- ModelSEED rxn08715 (Mercury (Hg+2) ABC transporter (periplasm); HG2abcpp; Mercury (Hg+2) ABC transporter): H2O [inside] + ATP [inside] + Hg2+ [inside] = ADP [inside] + Phosphate [inside] + H+ [inside] + Hg2+ [outside]
- ModelSEED rxn10343 (Mercury (Hg+2) ABC transporter): H2O [inside] + ATP [inside] + Hg2+ [inside] = ADP [inside] + Phosphate [inside] + H+ [inside] + Hg2+ [outside]
- VMH HG2abc: Water [cytosol] + ATP [cytosol] + Hg2+ [cytosol] => h [cytosol] + ADP [cytosol] + hydrogenphosphate [cytosol] + Hg2+ [extracellular]
- VMH HG2abcpp: Water [cytosol] + ATP [cytosol] + Hg2+ [cytosol] => h [cytosol] + ADP [cytosol] + hydrogenphosphate [cytosol] + Hg2+ [periplasm]
